Pathway: CDP-diacylglycerol biosynthesis
Organism: Bos taurus (Bovine)

Class: Phospholipid metabolism

Sub-pathway: CDP-diacylglycerol from sn-glycerol 3-phosphate
Step 1 of 3: Glycerol-3-phosphate acyltransferase 1, mitochondrial, gene GPAM, UniProt Q5GJ77, EC 2.3.1.15
  sn-glycerol 3-phosphate + an acyl-CoA => a 1-acyl-sn-glycero-3-phosphate + CoA [RHEA:15325]
  (9Z,12Z)-octadecadienoyl-CoA + sn-glycerol 3-phosphate => 1-(9Z,12Z)-octadecadienoyl-sn-glycero-3-phosphate + CoA [RHEA:37203]
  sn-glycerol 3-phosphate + (9Z)-octadecenoyl-CoA => 1-(9Z-octadecenoyl)-sn-glycero-3-phosphate + CoA [RHEA:37199]
  sn-glycerol 3-phosphate + octadecanoyl-CoA => 1-octadecanoyl-sn-glycero-3-phosphate + CoA [RHEA:37195]
  sn-glycerol 3-phosphate + hexadecanoyl-CoA => 1-hexadecanoyl-sn-glycero-3-phosphate + CoA [RHEA:35723]
  dodecanoyl-CoA + sn-glycerol 3-phosphate => 1-dodecanoyl-sn-glycerol 3-phosphate + CoA [RHEA:35727]
  1-acyl-sn-glycero-3-phospho-(1'-sn-glycerol) + an acyl-CoA => a 1,2-diacyl-sn-glycero-3-phospho-(1'-sn-glycerol) + CoA [RHEA:33203]
  Location: Mitochondrion outer membrane; Peripheral membrane protein
  Evidence for the pathway: by similarity
Step 1 of 3: Glycerol-3-phosphate acyltransferase 4, gene GPAT4, UniProt A3FPG8, EC 2.3.1.15
  sn-glycerol 3-phosphate + an acyl-CoA => a 1-acyl-sn-glycero-3-phosphate + CoA [RHEA:15325]
  dodecanoyl-CoA + sn-glycerol 3-phosphate => 1-dodecanoyl-sn-glycerol 3-phosphate + CoA [RHEA:35727]
  sn-glycerol 3-phosphate + hexadecanoyl-CoA => 1-hexadecanoyl-sn-glycero-3-phosphate + CoA [RHEA:35723]
  sn-glycerol 3-phosphate + octadecanoyl-CoA => 1-octadecanoyl-sn-glycero-3-phosphate + CoA [RHEA:37195]
  sn-glycerol 3-phosphate + (9Z)-octadecenoyl-CoA => 1-(9Z-octadecenoyl)-sn-glycero-3-phosphate + CoA [RHEA:37199]
  (9Z,12Z)-octadecadienoyl-CoA + sn-glycerol 3-phosphate => 1-(9Z,12Z)-octadecadienoyl-sn-glycero-3-phosphate + CoA [RHEA:37203]
  Location: Endoplasmic reticulum membrane; Multi-pass membrane protein
Step 2 of 3: 1-acyl-sn-glycerol-3-phosphate acyltransferase alpha, gene AGPAT1, UniProt Q95JH2, EC 2.3.1.51
  a 1-acyl-sn-glycero-3-phosphate + an acyl-CoA => a 1,2-diacyl-sn-glycero-3-phosphate + CoA [RHEA:19709]
  1-(9Z-octadecenoyl)-sn-glycero-3-phosphate + (9Z)-octadecenoyl-CoA => 1,2-di-(9Z-octadecenoyl)-sn-glycero-3-phosphate + CoA [RHEA:37131]
  1-(9Z-octadecenoyl)-sn-glycero-3-phosphate + hexadecanoyl-CoA => 1-(9Z)-octadecenoyl-2-hexadecanoyl-sn-glycero-3-phosphate + CoA [RHEA:37143]
  heptadecanoyl-CoA + 1-(9Z-octadecenoyl)-sn-glycero-3-phosphate => 1-(9Z)-octadecenoyl-2-heptadecanoyl-sn-glycero-3-phosphate + CoA [RHEA:37155]
  1-(9Z-octadecenoyl)-sn-glycero-3-phosphate + octadecanoyl-CoA => 1-(9Z-octadecenoyl)-2-octadecanoyl-sn-glycero-3-phosphate + CoA [RHEA:37147]
  1-(9Z-octadecenoyl)-sn-glycero-3-phosphate + (9Z,12Z)-octadecadienoyl-CoA => 1-(9Z)-octadecenoyl-2-(9Z,12Z)-octadecadienoyl-sn-glycero-3-phosphate + CoA [RHEA:37159]
  1-(9Z-octadecenoyl)-sn-glycero-3-phosphate + tetradecanoyl-CoA => 1-(9Z)-octadecenoyl-2-tetradecanoyl-sn-glycero-3-phosphate + CoA [RHEA:37171]
  pentadecanoyl-CoA + 1-(9Z-octadecenoyl)-sn-glycero-3-phosphate => 1-(9Z)-octadecenoyl-2-pentadecanoyl-sn-glycero-3-phosphate + CoA [RHEA:37175]
  1-hexadecanoyl-sn-glycero-3-phosphate + (9Z)-octadecenoyl-CoA => 1-hexadecanoyl-2-(9Z-octadecenoyl)-sn-glycero-3-phosphate + CoA [RHEA:33187]
  1-(9Z,12Z,15Z)-octadecatrienoyl-sn-glycero-3-phosphate + (9Z)-octadecenoyl-CoA => 1-(9Z,12Z,15Z)-octadecatrienoyl-2-(9Z)-octadecenoyl-sn-glycero-3-phosphate + CoA [RHEA:37139]
  1-(6Z,9Z,12Z-octadecatrienoyl)-sn-glycero-3-phosphate + (9Z)-octadecenoyl-CoA => (6Z,9Z,12Z)-octadecatrienoyl-2-(9Z)-octadecenoyl-sn-glycero-3-phosphate + CoA [RHEA:37179]
  1-eicosanoyl-sn-glycero-3-phosphate + (9Z)-octadecenoyl-CoA => 1-eicosanoyl-2-(9Z)-octadecenoyl-sn-glycero-3-phosphate + CoA [RHEA:37183]
  1-tetradecanoyl-sn-glycerol 3-phosphate + (9Z)-octadecenoyl-CoA => 1-tetradecanoyl-2-(9Z)-octadecenoyl-sn-glycero-3-phosphate + CoA [RHEA:37187]
  1-(9Z-octadecenoyl)-sn-glycero-3-phosphate + (5Z,8Z,11Z,14Z)-eicosatetraenoyl-CoA => 1-(9Z)-octadecenoyl-2-(5Z,8Z,11Z,14Z)-eicosatetraenoyl-sn-glycero-3-phosphate + CoA [RHEA:37443]
  1-(9Z-octadecenoyl)-sn-glycero-3-phosphate + dodecanoyl-CoA => 1-(9Z)-octadecenoyl-2-dodecanoyl-sn-glycero-3-phosphate + CoA [RHEA:37591]
  (6Z)-octadecenoyl-CoA + 1-(9Z-octadecenoyl)-sn-glycero-3-phosphate => 1-(9Z)-octadecenoyl-2-(6Z)-octadecenoyl-sn-glycero-3-phosphate + CoA [RHEA:37607]
  (11Z)-octadecenoyl-CoA + 1-(9Z-octadecenoyl)-sn-glycero-3-phosphate => 1-(9Z)-octadecenoyl-2-(11Z)-octadecenoyl-sn-glycero-3-phosphate + CoA [RHEA:37603]
  (9Z)-hexadecenoyl-CoA + 1-(9Z-octadecenoyl)-sn-glycero-3-phosphate => 1-(9Z-octadecenoyl)-2-(9Z-hexadecenoyl)-sn-glycero-3-phosphate + CoA [RHEA:40195]
  Location: Endoplasmic reticulum membrane; Multi-pass membrane protein
  Function: Converts 1-acyl-sn-glycerol-3-phosphate (lysophosphatidic acid or LPA) into 1,2-diacyl-sn-glycerol-3-phosphate (phosphatidic acid or PA) by incorporating an acyl moiety at the sn-2 position of the glycerol backbone.
Step 2 of 3: 1-acyl-sn-glycerol-3-phosphate acyltransferase delta, gene AGPAT4, UniProt Q5E9R2, EC 2.3.1.51
  a 1-acyl-sn-glycero-3-phosphate + an acyl-CoA => a 1,2-diacyl-sn-glycero-3-phosphate + CoA [RHEA:19709]
  (4Z,7Z,10Z,13Z,16Z,19Z)-docosahexaenoyl-CoA + 1-hexadecanoyl-sn-glycero-3-phosphate => 1-hexadecanoyl-2-(4Z,7Z,10Z,13Z,16Z,19Z-docosahexaenoyl)-sn-glycero-3-phosphate + CoA [RHEA:55300]
  1-octadecanoyl-sn-glycero-3-phosphate + (9Z,12Z)-octadecadienoyl-CoA => 1-octadecanoyl-2-(9Z,12Z-octadecadienoyl)-sn-glycero-3-phosphate + CoA [RHEA:55304]
  1-octadecanoyl-sn-glycero-3-phosphate + (4Z,7Z,10Z,13Z,16Z,19Z)-docosahexaenoyl-CoA => 1-octadecanoyl-2-(4Z,7Z,10Z,13Z,16Z,19Z-docosahexaenoyl)-sn-glycero-3-phosphate + CoA [RHEA:55308]
  (4Z,7Z,10Z,13Z,16Z,19Z)-docosahexaenoyl-CoA + 1-(9Z-octadecenoyl)-sn-glycero-3-phosphate => 1-(9Z-octadecenoyl)-2-(4Z,7Z,10Z,13Z,16Z,19Z-docosahexaenoyl)-sn-glycero-3-phosphate + CoA [RHEA:55312]
  Location: Endoplasmic reticulum membrane; Multi-pass membrane protein
Step 3 of 3: Phosphatidate cytidylyltransferase 2, gene CDS2, UniProt A0JNC1, EC 2.7.7.41
  a 1,2-diacyl-sn-glycero-3-phosphate + CTP + H(+) => a CDP-1,2-diacyl-sn-glycerol + diphosphate [RHEA:16229]
  1-octadecanoyl-2-(5Z,8Z,11Z,14Z-eicosatetraenoyl)-sn-glycero-3-phosphate + CTP + H(+) => 1-octadecanoyl-2-(5Z,8Z,11Z,14Z-eicosatetraenoyl)-sn-glycero-3-cytidine-5'-diphosphate + diphosphate [RHEA:45648]
  1-octadecanoyl-2-(9Z,12Z-octadecadienoyl)-sn-glycero-3-phosphate + CTP + H(+) => 1-octadecanoyl-2-(9Z,12Z-octadecadienoyl)-sn-glycero-3-cytidine-5'-diphosphate + diphosphate [RHEA:45660]
  1-hexadecanoyl-2-(5Z,8Z,11Z,14Z-eicosatetraenoyl)-sn-glycero-3-phosphate + CTP + H(+) => 1-hexadecanoyl-2-(5Z,8Z,11Z,14Z-eicosatetraenoyl)-sn-glycero-3-cytidine-5'-diphosphate + diphosphate [RHEA:45652]
  1,2-di-(5Z,8Z,11Z,14Z)-eicosatetraenoyl-sn-glycero-3-phosphate + CTP + H(+) => 1,2-di-(5Z,8Z,11Z,14Z-eicosatetraenoyl)-sn-glycero-3-cytidine-5'-diphosphate + diphosphate [RHEA:45656]
  1-octadecanoyl-2-(9Z-octadecenoyl)-sn-glycero-3-phosphate + CTP + H(+) => 1-octadecanoyl-2-(9Z-octadecenoyl)-sn-glycero-3-cytidine-5'-diphosphate + diphosphate [RHEA:45664]
  1-octadecanoyl-2-(4Z,7Z,10Z,13Z,16Z,19Z-docosahexaenoyl)-sn-glycero-3-phosphate + CTP + H(+) => 1-octadecanoyl-2-(4Z,7Z,10Z,13Z,16Z,19Z-docosahexaenoyl)-sn-glycero-3-cytidine-5'-diphosphate + diphosphate [RHEA:45668]
  1,2-di-(9Z,12Z-octadecadienoyl)-sn-glycero-3-phosphate + CTP + H(+) => 1,2-di-(9Z,12Z-octadecadienoyl)-sn-glycero-3-cytidine-5'-diphosphate + diphosphate [RHEA:45672]
  1,2-di-(9Z-octadecenoyl)-sn-glycero-3-phosphate + CTP + H(+) => 1,2-di-(9Z-octadecenoyl)-sn-glycero-3-cytidine-5'-diphosphate + diphosphate [RHEA:45676]
  Location: Endoplasmic reticulum membrane; Multi-pass membrane protein
Step 3 of 3: Phosphatidate cytidylyltransferase, mitochondrial, gene TAMM41, UniProt Q32L81, EC 2.7.7.41
  a 1,2-diacyl-sn-glycero-3-phosphate + CTP + H(+) => a CDP-1,2-diacyl-sn-glycerol + diphosphate [RHEA:16229]
  Cofactors: Mg(2+)
  Location: Mitochondrion inner membrane; Peripheral membrane protein; Matrix side
  Function: Catalyzes the conversion of phosphatidic acid (PA) to CDP-diacylglycerol (CDP-DAG), an essential intermediate in the synthesis of phosphatidylglycerol, cardiolipin and phosphatidylinositol.
  Evidence for the pathway: by similarity
